Caption: Metabolic pathways as suggested from genomic features and proteomic analysis of cell lysates of cultures incubated in either glucose or sucrose. Green color indicates up-regulation in sucrose, while red color indicates down-regulation in sucrose. PPP = pentose phosphate pathway. Part of this figure is based on Di Xu et al. [].
Paper: Living the Sweet Life: How Liquorilactobacillus hordei TMW 1.1822 Changes Its Behavior in the Presence of Sucrose in Comparison to Glucose. Julia Bechtner, et al. Foods. 2020 Sep;9(9):1150. PMC7555045, Figure 8
Pathway figure: Metabolic pathways as suggested from genomic features and proteomic analysis of cell lysates of cultures incubated in either glucose or sucrose
